MNXR206943: reaction in the MetaNetX namespace

Reaction: PMF (MNXM01) [side 1] + sulfapyridine (MNXM82991) [side 1] = PMF (MNXM01) [side 2] + sulfapyridine (MNXM82991) [side 2]
Mass and charge balanced. Transport between compartments.

The same reaction in each source database:
- VMH SULFPt2r: h [extracellular] + Sulfapyridine [extracellular] => h [cytosol] + Sulfapyridine [cytosol]
- VMH SULFPt2rpp: h [periplasm] + Sulfapyridine [periplasm] => h [cytosol] + Sulfapyridine [cytosol]
